Critical gene network analysis of the up-regulated DEGs in the M
Transcriptomic insights into Mycobacterium orygis infection-associated pulmonary granulomas reveal multicellular immune networks and tuberculosis biomarkers in cattle. Rishi Kumar, et al. Vet Q. 2025 May 27;45(1). PMC12120866, F6

Critical gene network analysis of the up-regulated DEGs in the M. orygis infected cattle lungs: (A–D) Four key gene network clusters identified by MCODE in Cytoscape: (A) cluster 1: cell cycle, (B) cluster 2: immune response, (C) cluster 3: redox signalling, and (D) cluster 4: haemostasis. (E–H) Corresponding pathways for each gene network cluster were identified using the ClueGO plugin in Cytoscape

Automatic matches of the figure's words to Homo sapiens gene names (unchecked): ZWINT, LIF, CENPA, CXCR4, CCL3, LTA, CCL20, CXCL2, CXCL1, CCL4, NDUFB6, NDUFB5, UQCRB, COX5A, NDUFB1, NDUFB4, UQCRH, NDUFC1, APOB, PLG, FGB, HPX, AHSG, APOH, GC, HRG, H3C13, H3C1, H2AC21, FGA, SERPINC1
